# Mismatch repair
KEGG network variation map nt06503, Homo sapiens
Category: Pathway view; Replication, repair and transcription

## Members
Mismatch repair (N01432): (MSH2+MSH6,MSH3) == (MLH1+PMS2,PMS1,MLH3) == PCNA == RFC -> RPA == EXO1 -> POLD,POLE -> LIG1

## Diseases
Mismatch repair deficiency (H00876)
Colorectal cancer (H00020)

## Cross-references
PATH: hsa03430
